# WDR45B
Organism: Homo sapiens
Identifier: Q5MNZ6
Protein name: WD repeat domain phosphoinositide-interacting protein 3

Regulation collected from pathway and interaction resources:
1. Signalling regulators without a cited paper, each activates WDR45B: AKT1, MARK2, PAK1, PXK [Wang]

Intercellular roles and location: intracellular